EC 7.1.1.2: NADH:ubiquinone reductase (H+-translocating) (BRENDA) (part 7 of 12)
Molecular weight in Mus musculus: 12648 Da (x * 8139 (subunit NDUFA1) + x * 10916 (subunit NDUFA2) + x * 9331 (subunit NDUFA3) + x * 9327 (subunit NDUFA4) + x * 13360 (subunit NDUFA5) + x * 15283 (subunit NDUFA6) + x * 12576 (subunit NDUFA7) + x * 19992 (subunit NDUFA8) + x * 38810 (subunit NDUFA9) + x * 36947 (subunit NDUFA10) + x * 10130 (subunit NDUFAB1) + x * 6996 (subunit NDUFB1) + x * 8491 (subunit NDUFB2) + x * 11690 (subunit NDUFB3) + x * 15081 (subunit NDUFB4) + x * 16858 (subunit NDUFB5) + x * 15515 (subunit NDUFB6) + x * 16331 (subunit NDUFB7) + x * 18816 (subunit NDUFB8) + x * 21984 (subunit NDUFB9) + x * 21024 (subunit NDUFB10) + x * 5753 (subunit NDUFC1) + x * 14322 (subunit NDUFC2) + x * 77183 (subunit NDUFS1) + x * 49230 (subunit NDUFS2) + x * 26479 (subunit NDUFS3) + x * 15356 (subunit NDUFS4) + x * 12648 (subunit NDUFS5) + x * 10777 (subunit NDUFS6) + x * 20280 (subunit NDUFS7) + x * 20442 (subunit NDUFS8) + x * 48626 (subunit NDUFV1) + x * 23847 (subunit NDUFV2) + x * 8028 (subunit NDUFV3) + x * 35651 (subuni) [Schilling 2005]; 13360 Da (x * 8139 (subunit NDUFA1) + x * 10916 (subunit NDUFA2) + x * 9331 (subunit NDUFA3) + x * 9327 (subunit NDUFA4) + x * 13360 (subunit NDUFA5) + x * 15283 (subunit NDUFA6) + x * 12576 (subunit NDUFA7) + x * 19992 (subunit NDUFA8) + x * 38810 (subunit NDUFA9) + x * 36947 (subunit NDUFA10) + x * 10130 (subunit NDUFAB1) + x * 6996 (subunit NDUFB1) + x * 8491 (subunit NDUFB2) + x * 11690 (subunit NDUFB3) + x * 15081 (subunit NDUFB4) + x * 16858 (subunit NDUFB5) + x * 15515 (subunit NDUFB6) + x * 16331 (subunit NDUFB7) + x * 18816 (subunit NDUFB8) + x * 21984 (subunit NDUFB9) + x * 21024 (subunit NDUFB10) + x * 5753 (subunit NDUFC1) + x * 14322 (subunit NDUFC2) + x * 77183 (subunit NDUFS1) + x * 49230 (subunit NDUFS2) + x * 26479 (subunit NDUFS3) + x * 15356 (subunit NDUFS4) + x * 12648 (subunit NDUFS5) + x * 10777 (subunit NDUFS6) + x * 20280 (subunit NDUFS7) + x * 20442 (subunit NDUFS8) + x * 48626 (subunit NDUFV1) + x * 23847 (subunit NDUFV2) + x * 8028 (subunit NDUFV3) + x * 35651 (subuni) [Schilling 2005]; 14322 Da (x * 8139 (subunit NDUFA1) + x * 10916 (subunit NDUFA2) + x * 9331 (subunit NDUFA3) + x * 9327 (subunit NDUFA4) + x * 13360 (subunit NDUFA5) + x * 15283 (subunit NDUFA6) + x * 12576 (subunit NDUFA7) + x * 19992 (subunit NDUFA8) + x * 38810 (subunit NDUFA9) + x * 36947 (subunit NDUFA10) + x * 10130 (subunit NDUFAB1) + x * 6996 (subunit NDUFB1) + x * 8491 (subunit NDUFB2) + x * 11690 (subunit NDUFB3) + x * 15081 (subunit NDUFB4) + x * 16858 (subunit NDUFB5) + x * 15515 (subunit NDUFB6) + x * 16331 (subunit NDUFB7) + x * 18816 (subunit NDUFB8) + x * 21984 (subunit NDUFB9) + x * 21024 (subunit NDUFB10) + x * 5753 (subunit NDUFC1) + x * 14322 (subunit NDUFC2) + x * 77183 (subunit NDUFS1) + x * 49230 (subunit NDUFS2) + x * 26479 (subunit NDUFS3) + x * 15356 (subunit NDUFS4) + x * 12648 (subunit NDUFS5) + x * 10777 (subunit NDUFS6) + x * 20280 (subunit NDUFS7) + x * 20442 (subunit NDUFS8) + x * 48626 (subunit NDUFV1) + x * 23847 (subunit NDUFV2) + x * 8028 (subunit NDUFV3) + x * 35651 (subuni) [Schilling 2005]
Molecular weight in Mus musculus: 15081 Da (x * 8139 (subunit NDUFA1) + x * 10916 (subunit NDUFA2) + x * 9331 (subunit NDUFA3) + x * 9327 (subunit NDUFA4) + x * 13360 (subunit NDUFA5) + x * 15283 (subunit NDUFA6) + x * 12576 (subunit NDUFA7) + x * 19992 (subunit NDUFA8) + x * 38810 (subunit NDUFA9) + x * 36947 (subunit NDUFA10) + x * 10130 (subunit NDUFAB1) + x * 6996 (subunit NDUFB1) + x * 8491 (subunit NDUFB2) + x * 11690 (subunit NDUFB3) + x * 15081 (subunit NDUFB4) + x * 16858 (subunit NDUFB5) + x * 15515 (subunit NDUFB6) + x * 16331 (subunit NDUFB7) + x * 18816 (subunit NDUFB8) + x * 21984 (subunit NDUFB9) + x * 21024 (subunit NDUFB10) + x * 5753 (subunit NDUFC1) + x * 14322 (subunit NDUFC2) + x * 77183 (subunit NDUFS1) + x * 49230 (subunit NDUFS2) + x * 26479 (subunit NDUFS3) + x * 15356 (subunit NDUFS4) + x * 12648 (subunit NDUFS5) + x * 10777 (subunit NDUFS6) + x * 20280 (subunit NDUFS7) + x * 20442 (subunit NDUFS8) + x * 48626 (subunit NDUFV1) + x * 23847 (subunit NDUFV2) + x * 8028 (subunit NDUFV3) + x * 35651 (subuni) [Schilling 2005]; 15283 Da (x * 8139 (subunit NDUFA1) + x * 10916 (subunit NDUFA2) + x * 9331 (subunit NDUFA3) + x * 9327 (subunit NDUFA4) + x * 13360 (subunit NDUFA5) + x * 15283 (subunit NDUFA6) + x * 12576 (subunit NDUFA7) + x * 19992 (subunit NDUFA8) + x * 38810 (subunit NDUFA9) + x * 36947 (subunit NDUFA10) + x * 10130 (subunit NDUFAB1) + x * 6996 (subunit NDUFB1) + x * 8491 (subunit NDUFB2) + x * 11690 (subunit NDUFB3) + x * 15081 (subunit NDUFB4) + x * 16858 (subunit NDUFB5) + x * 15515 (subunit NDUFB6) + x * 16331 (subunit NDUFB7) + x * 18816 (subunit NDUFB8) + x * 21984 (subunit NDUFB9) + x * 21024 (subunit NDUFB10) + x * 5753 (subunit NDUFC1) + x * 14322 (subunit NDUFC2) + x * 77183 (subunit NDUFS1) + x * 49230 (subunit NDUFS2) + x * 26479 (subunit NDUFS3) + x * 15356 (subunit NDUFS4) + x * 12648 (subunit NDUFS5) + x * 10777 (subunit NDUFS6) + x * 20280 (subunit NDUFS7) + x * 20442 (subunit NDUFS8) + x * 48626 (subunit NDUFV1) + x * 23847 (subunit NDUFV2) + x * 8028 (subunit NDUFV3) + x * 35651 (subuni) [Schilling 2005]; 15356 Da (x * 8139 (subunit NDUFA1) + x * 10916 (subunit NDUFA2) + x * 9331 (subunit NDUFA3) + x * 9327 (subunit NDUFA4) + x * 13360 (subunit NDUFA5) + x * 15283 (subunit NDUFA6) + x * 12576 (subunit NDUFA7) + x * 19992 (subunit NDUFA8) + x * 38810 (subunit NDUFA9) + x * 36947 (subunit NDUFA10) + x * 10130 (subunit NDUFAB1) + x * 6996 (subunit NDUFB1) + x * 8491 (subunit NDUFB2) + x * 11690 (subunit NDUFB3) + x * 15081 (subunit NDUFB4) + x * 16858 (subunit NDUFB5) + x * 15515 (subunit NDUFB6) + x * 16331 (subunit NDUFB7) + x * 18816 (subunit NDUFB8) + x * 21984 (subunit NDUFB9) + x * 21024 (subunit NDUFB10) + x * 5753 (subunit NDUFC1) + x * 14322 (subunit NDUFC2) + x * 77183 (subunit NDUFS1) + x * 49230 (subunit NDUFS2) + x * 26479 (subunit NDUFS3) + x * 15356 (subunit NDUFS4) + x * 12648 (subunit NDUFS5) + x * 10777 (subunit NDUFS6) + x * 20280 (subunit NDUFS7) + x * 20442 (subunit NDUFS8) + x * 48626 (subunit NDUFV1) + x * 23847 (subunit NDUFV2) + x * 8028 (subunit NDUFV3) + x * 35651 (subuni) [Schilling 2005]
Molecular weight in Mus musculus: 15515 Da (x * 8139 (subunit NDUFA1) + x * 10916 (subunit NDUFA2) + x * 9331 (subunit NDUFA3) + x * 9327 (subunit NDUFA4) + x * 13360 (subunit NDUFA5) + x * 15283 (subunit NDUFA6) + x * 12576 (subunit NDUFA7) + x * 19992 (subunit NDUFA8) + x * 38810 (subunit NDUFA9) + x * 36947 (subunit NDUFA10) + x * 10130 (subunit NDUFAB1) + x * 6996 (subunit NDUFB1) + x * 8491 (subunit NDUFB2) + x * 11690 (subunit NDUFB3) + x * 15081 (subunit NDUFB4) + x * 16858 (subunit NDUFB5) + x * 15515 (subunit NDUFB6) + x * 16331 (subunit NDUFB7) + x * 18816 (subunit NDUFB8) + x * 21984 (subunit NDUFB9) + x * 21024 (subunit NDUFB10) + x * 5753 (subunit NDUFC1) + x * 14322 (subunit NDUFC2) + x * 77183 (subunit NDUFS1) + x * 49230 (subunit NDUFS2) + x * 26479 (subunit NDUFS3) + x * 15356 (subunit NDUFS4) + x * 12648 (subunit NDUFS5) + x * 10777 (subunit NDUFS6) + x * 20280 (subunit NDUFS7) + x * 20442 (subunit NDUFS8) + x * 48626 (subunit NDUFV1) + x * 23847 (subunit NDUFV2) + x * 8028 (subunit NDUFV3) + x * 35651 (subuni) [Schilling 2005]; 16331 Da (x * 8139 (subunit NDUFA1) + x * 10916 (subunit NDUFA2) + x * 9331 (subunit NDUFA3) + x * 9327 (subunit NDUFA4) + x * 13360 (subunit NDUFA5) + x * 15283 (subunit NDUFA6) + x * 12576 (subunit NDUFA7) + x * 19992 (subunit NDUFA8) + x * 38810 (subunit NDUFA9) + x * 36947 (subunit NDUFA10) + x * 10130 (subunit NDUFAB1) + x * 6996 (subunit NDUFB1) + x * 8491 (subunit NDUFB2) + x * 11690 (subunit NDUFB3) + x * 15081 (subunit NDUFB4) + x * 16858 (subunit NDUFB5) + x * 15515 (subunit NDUFB6) + x * 16331 (subunit NDUFB7) + x * 18816 (subunit NDUFB8) + x * 21984 (subunit NDUFB9) + x * 21024 (subunit NDUFB10) + x * 5753 (subunit NDUFC1) + x * 14322 (subunit NDUFC2) + x * 77183 (subunit NDUFS1) + x * 49230 (subunit NDUFS2) + x * 26479 (subunit NDUFS3) + x * 15356 (subunit NDUFS4) + x * 12648 (subunit NDUFS5) + x * 10777 (subunit NDUFS6) + x * 20280 (subunit NDUFS7) + x * 20442 (subunit NDUFS8) + x * 48626 (subunit NDUFV1) + x * 23847 (subunit NDUFV2) + x * 8028 (subunit NDUFV3) + x * 35651 (subuni) [Schilling 2005]; 16858 Da (x * 8139 (subunit NDUFA1) + x * 10916 (subunit NDUFA2) + x * 9331 (subunit NDUFA3) + x * 9327 (subunit NDUFA4) + x * 13360 (subunit NDUFA5) + x * 15283 (subunit NDUFA6) + x * 12576 (subunit NDUFA7) + x * 19992 (subunit NDUFA8) + x * 38810 (subunit NDUFA9) + x * 36947 (subunit NDUFA10) + x * 10130 (subunit NDUFAB1) + x * 6996 (subunit NDUFB1) + x * 8491 (subunit NDUFB2) + x * 11690 (subunit NDUFB3) + x * 15081 (subunit NDUFB4) + x * 16858 (subunit NDUFB5) + x * 15515 (subunit NDUFB6) + x * 16331 (subunit NDUFB7) + x * 18816 (subunit NDUFB8) + x * 21984 (subunit NDUFB9) + x * 21024 (subunit NDUFB10) + x * 5753 (subunit NDUFC1) + x * 14322 (subunit NDUFC2) + x * 77183 (subunit NDUFS1) + x * 49230 (subunit NDUFS2) + x * 26479 (subunit NDUFS3) + x * 15356 (subunit NDUFS4) + x * 12648 (subunit NDUFS5) + x * 10777 (subunit NDUFS6) + x * 20280 (subunit NDUFS7) + x * 20442 (subunit NDUFS8) + x * 48626 (subunit NDUFV1) + x * 23847 (subunit NDUFV2) + x * 8028 (subunit NDUFV3) + x * 35651 (subuni) [Schilling 2005]
Molecular weight in Mus musculus: 18816 Da (x * 8139 (subunit NDUFA1) + x * 10916 (subunit NDUFA2) + x * 9331 (subunit NDUFA3) + x * 9327 (subunit NDUFA4) + x * 13360 (subunit NDUFA5) + x * 15283 (subunit NDUFA6) + x * 12576 (subunit NDUFA7) + x * 19992 (subunit NDUFA8) + x * 38810 (subunit NDUFA9) + x * 36947 (subunit NDUFA10) + x * 10130 (subunit NDUFAB1) + x * 6996 (subunit NDUFB1) + x * 8491 (subunit NDUFB2) + x * 11690 (subunit NDUFB3) + x * 15081 (subunit NDUFB4) + x * 16858 (subunit NDUFB5) + x * 15515 (subunit NDUFB6) + x * 16331 (subunit NDUFB7) + x * 18816 (subunit NDUFB8) + x * 21984 (subunit NDUFB9) + x * 21024 (subunit NDUFB10) + x * 5753 (subunit NDUFC1) + x * 14322 (subunit NDUFC2) + x * 77183 (subunit NDUFS1) + x * 49230 (subunit NDUFS2) + x * 26479 (subunit NDUFS3) + x * 15356 (subunit NDUFS4) + x * 12648 (subunit NDUFS5) + x * 10777 (subunit NDUFS6) + x * 20280 (subunit NDUFS7) + x * 20442 (subunit NDUFS8) + x * 48626 (subunit NDUFV1) + x * 23847 (subunit NDUFV2) + x * 8028 (subunit NDUFV3) + x * 35651 (subuni) [Schilling 2005]; 19992 Da (x * 8139 (subunit NDUFA1) + x * 10916 (subunit NDUFA2) + x * 9331 (subunit NDUFA3) + x * 9327 (subunit NDUFA4) + x * 13360 (subunit NDUFA5) + x * 15283 (subunit NDUFA6) + x * 12576 (subunit NDUFA7) + x * 19992 (subunit NDUFA8) + x * 38810 (subunit NDUFA9) + x * 36947 (subunit NDUFA10) + x * 10130 (subunit NDUFAB1) + x * 6996 (subunit NDUFB1) + x * 8491 (subunit NDUFB2) + x * 11690 (subunit NDUFB3) + x * 15081 (subunit NDUFB4) + x * 16858 (subunit NDUFB5) + x * 15515 (subunit NDUFB6) + x * 16331 (subunit NDUFB7) + x * 18816 (subunit NDUFB8) + x * 21984 (subunit NDUFB9) + x * 21024 (subunit NDUFB10) + x * 5753 (subunit NDUFC1) + x * 14322 (subunit NDUFC2) + x * 77183 (subunit NDUFS1) + x * 49230 (subunit NDUFS2) + x * 26479 (subunit NDUFS3) + x * 15356 (subunit NDUFS4) + x * 12648 (subunit NDUFS5) + x * 10777 (subunit NDUFS6) + x * 20280 (subunit NDUFS7) + x * 20442 (subunit NDUFS8) + x * 48626 (subunit NDUFV1) + x * 23847 (subunit NDUFV2) + x * 8028 (subunit NDUFV3) + x * 35651 (subuni) [Schilling 2005]; 20280 Da (x * 8139 (subunit NDUFA1) + x * 10916 (subunit NDUFA2) + x * 9331 (subunit NDUFA3) + x * 9327 (subunit NDUFA4) + x * 13360 (subunit NDUFA5) + x * 15283 (subunit NDUFA6) + x * 12576 (subunit NDUFA7) + x * 19992 (subunit NDUFA8) + x * 38810 (subunit NDUFA9) + x * 36947 (subunit NDUFA10) + x * 10130 (subunit NDUFAB1) + x * 6996 (subunit NDUFB1) + x * 8491 (subunit NDUFB2) + x * 11690 (subunit NDUFB3) + x * 15081 (subunit NDUFB4) + x * 16858 (subunit NDUFB5) + x * 15515 (subunit NDUFB6) + x * 16331 (subunit NDUFB7) + x * 18816 (subunit NDUFB8) + x * 21984 (subunit NDUFB9) + x * 21024 (subunit NDUFB10) + x * 5753 (subunit NDUFC1) + x * 14322 (subunit NDUFC2) + x * 77183 (subunit NDUFS1) + x * 49230 (subunit NDUFS2) + x * 26479 (subunit NDUFS3) + x * 15356 (subunit NDUFS4) + x * 12648 (subunit NDUFS5) + x * 10777 (subunit NDUFS6) + x * 20280 (subunit NDUFS7) + x * 20442 (subunit NDUFS8) + x * 48626 (subunit NDUFV1) + x * 23847 (subunit NDUFV2) + x * 8028 (subunit NDUFV3) + x * 35651 (subuni) [Schilling 2005]
Molecular weight in Mus musculus: 20442 Da (x * 8139 (subunit NDUFA1) + x * 10916 (subunit NDUFA2) + x * 9331 (subunit NDUFA3) + x * 9327 (subunit NDUFA4) + x * 13360 (subunit NDUFA5) + x * 15283 (subunit NDUFA6) + x * 12576 (subunit NDUFA7) + x * 19992 (subunit NDUFA8) + x * 38810 (subunit NDUFA9) + x * 36947 (subunit NDUFA10) + x * 10130 (subunit NDUFAB1) + x * 6996 (subunit NDUFB1) + x * 8491 (subunit NDUFB2) + x * 11690 (subunit NDUFB3) + x * 15081 (subunit NDUFB4) + x * 16858 (subunit NDUFB5) + x * 15515 (subunit NDUFB6) + x * 16331 (subunit NDUFB7) + x * 18816 (subunit NDUFB8) + x * 21984 (subunit NDUFB9) + x * 21024 (subunit NDUFB10) + x * 5753 (subunit NDUFC1) + x * 14322 (subunit NDUFC2) + x * 77183 (subunit NDUFS1) + x * 49230 (subunit NDUFS2) + x * 26479 (subunit NDUFS3) + x * 15356 (subunit NDUFS4) + x * 12648 (subunit NDUFS5) + x * 10777 (subunit NDUFS6) + x * 20280 (subunit NDUFS7) + x * 20442 (subunit NDUFS8) + x * 48626 (subunit NDUFV1) + x * 23847 (subunit NDUFV2) + x * 8028 (subunit NDUFV3) + x * 35651 (subuni) [Schilling 2005]; 21024 Da (x * 8139 (subunit NDUFA1) + x * 10916 (subunit NDUFA2) + x * 9331 (subunit NDUFA3) + x * 9327 (subunit NDUFA4) + x * 13360 (subunit NDUFA5) + x * 15283 (subunit NDUFA6) + x * 12576 (subunit NDUFA7) + x * 19992 (subunit NDUFA8) + x * 38810 (subunit NDUFA9) + x * 36947 (subunit NDUFA10) + x * 10130 (subunit NDUFAB1) + x * 6996 (subunit NDUFB1) + x * 8491 (subunit NDUFB2) + x * 11690 (subunit NDUFB3) + x * 15081 (subunit NDUFB4) + x * 16858 (subunit NDUFB5) + x * 15515 (subunit NDUFB6) + x * 16331 (subunit NDUFB7) + x * 18816 (subunit NDUFB8) + x * 21984 (subunit NDUFB9) + x * 21024 (subunit NDUFB10) + x * 5753 (subunit NDUFC1) + x * 14322 (subunit NDUFC2) + x * 77183 (subunit NDUFS1) + x * 49230 (subunit NDUFS2) + x * 26479 (subunit NDUFS3) + x * 15356 (subunit NDUFS4) + x * 12648 (subunit NDUFS5) + x * 10777 (subunit NDUFS6) + x * 20280 (subunit NDUFS7) + x * 20442 (subunit NDUFS8) + x * 48626 (subunit NDUFV1) + x * 23847 (subunit NDUFV2) + x * 8028 (subunit NDUFV3) + x * 35651 (subuni) [Schilling 2005]; 21984 Da (x * 8139 (subunit NDUFA1) + x * 10916 (subunit NDUFA2) + x * 9331 (subunit NDUFA3) + x * 9327 (subunit NDUFA4) + x * 13360 (subunit NDUFA5) + x * 15283 (subunit NDUFA6) + x * 12576 (subunit NDUFA7) + x * 19992 (subunit NDUFA8) + x * 38810 (subunit NDUFA9) + x * 36947 (subunit NDUFA10) + x * 10130 (subunit NDUFAB1) + x * 6996 (subunit NDUFB1) + x * 8491 (subunit NDUFB2) + x * 11690 (subunit NDUFB3) + x * 15081 (subunit NDUFB4) + x * 16858 (subunit NDUFB5) + x * 15515 (subunit NDUFB6) + x * 16331 (subunit NDUFB7) + x * 18816 (subunit NDUFB8) + x * 21984 (subunit NDUFB9) + x * 21024 (subunit NDUFB10) + x * 5753 (subunit NDUFC1) + x * 14322 (subunit NDUFC2) + x * 77183 (subunit NDUFS1) + x * 49230 (subunit NDUFS2) + x * 26479 (subunit NDUFS3) + x * 15356 (subunit NDUFS4) + x * 12648 (subunit NDUFS5) + x * 10777 (subunit NDUFS6) + x * 20280 (subunit NDUFS7) + x * 20442 (subunit NDUFS8) + x * 48626 (subunit NDUFV1) + x * 23847 (subunit NDUFV2) + x * 8028 (subunit NDUFV3) + x * 35651 (subuni) [Schilling 2005]
Molecular weight in Mus musculus: 23847 Da (x * 8139 (subunit NDUFA1) + x * 10916 (subunit NDUFA2) + x * 9331 (subunit NDUFA3) + x * 9327 (subunit NDUFA4) + x * 13360 (subunit NDUFA5) + x * 15283 (subunit NDUFA6) + x * 12576 (subunit NDUFA7) + x * 19992 (subunit NDUFA8) + x * 38810 (subunit NDUFA9) + x * 36947 (subunit NDUFA10) + x * 10130 (subunit NDUFAB1) + x * 6996 (subunit NDUFB1) + x * 8491 (subunit NDUFB2) + x * 11690 (subunit NDUFB3) + x * 15081 (subunit NDUFB4) + x * 16858 (subunit NDUFB5) + x * 15515 (subunit NDUFB6) + x * 16331 (subunit NDUFB7) + x * 18816 (subunit NDUFB8) + x * 21984 (subunit NDUFB9) + x * 21024 (subunit NDUFB10) + x * 5753 (subunit NDUFC1) + x * 14322 (subunit NDUFC2) + x * 77183 (subunit NDUFS1) + x * 49230 (subunit NDUFS2) + x * 26479 (subunit NDUFS3) + x * 15356 (subunit NDUFS4) + x * 12648 (subunit NDUFS5) + x * 10777 (subunit NDUFS6) + x * 20280 (subunit NDUFS7) + x * 20442 (subunit NDUFS8) + x * 48626 (subunit NDUFV1) + x * 23847 (subunit NDUFV2) + x * 8028 (subunit NDUFV3) + x * 35651 (subuni) [Schilling 2005]; 26479 Da (x * 8139 (subunit NDUFA1) + x * 10916 (subunit NDUFA2) + x * 9331 (subunit NDUFA3) + x * 9327 (subunit NDUFA4) + x * 13360 (subunit NDUFA5) + x * 15283 (subunit NDUFA6) + x * 12576 (subunit NDUFA7) + x * 19992 (subunit NDUFA8) + x * 38810 (subunit NDUFA9) + x * 36947 (subunit NDUFA10) + x * 10130 (subunit NDUFAB1) + x * 6996 (subunit NDUFB1) + x * 8491 (subunit NDUFB2) + x * 11690 (subunit NDUFB3) + x * 15081 (subunit NDUFB4) + x * 16858 (subunit NDUFB5) + x * 15515 (subunit NDUFB6) + x * 16331 (subunit NDUFB7) + x * 18816 (subunit NDUFB8) + x * 21984 (subunit NDUFB9) + x * 21024 (subunit NDUFB10) + x * 5753 (subunit NDUFC1) + x * 14322 (subunit NDUFC2) + x * 77183 (subunit NDUFS1) + x * 49230 (subunit NDUFS2) + x * 26479 (subunit NDUFS3) + x * 15356 (subunit NDUFS4) + x * 12648 (subunit NDUFS5) + x * 10777 (subunit NDUFS6) + x * 20280 (subunit NDUFS7) + x * 20442 (subunit NDUFS8) + x * 48626 (subunit NDUFV1) + x * 23847 (subunit NDUFV2) + x * 8028 (subunit NDUFV3) + x * 35651 (subuni) [Schilling 2005]; 35651 Da (x * 8139 (subunit NDUFA1) + x * 10916 (subunit NDUFA2) + x * 9331 (subunit NDUFA3) + x * 9327 (subunit NDUFA4) + x * 13360 (subunit NDUFA5) + x * 15283 (subunit NDUFA6) + x * 12576 (subunit NDUFA7) + x * 19992 (subunit NDUFA8) + x * 38810 (subunit NDUFA9) + x * 36947 (subunit NDUFA10) + x * 10130 (subunit NDUFAB1) + x * 6996 (subunit NDUFB1) + x * 8491 (subunit NDUFB2) + x * 11690 (subunit NDUFB3) + x * 15081 (subunit NDUFB4) + x * 16858 (subunit NDUFB5) + x * 15515 (subunit NDUFB6) + x * 16331 (subunit NDUFB7) + x * 18816 (subunit NDUFB8) + x * 21984 (subunit NDUFB9) + x * 21024 (subunit NDUFB10) + x * 5753 (subunit NDUFC1) + x * 14322 (subunit NDUFC2) + x * 77183 (subunit NDUFS1) + x * 49230 (subunit NDUFS2) + x * 26479 (subunit NDUFS3) + x * 15356 (subunit NDUFS4) + x * 12648 (subunit NDUFS5) + x * 10777 (subunit NDUFS6) + x * 20280 (subunit NDUFS7) + x * 20442 (subunit NDUFS8) + x * 48626 (subunit NDUFV1) + x * 23847 (subunit NDUFV2) + x * 8028 (subunit NDUFV3) + x * 35651 (subuni) [Schilling 2005]
Molecular weight in Mus musculus: 36947 Da (x * 8139 (subunit NDUFA1) + x * 10916 (subunit NDUFA2) + x * 9331 (subunit NDUFA3) + x * 9327 (subunit NDUFA4) + x * 13360 (subunit NDUFA5) + x * 15283 (subunit NDUFA6) + x * 12576 (subunit NDUFA7) + x * 19992 (subunit NDUFA8) + x * 38810 (subunit NDUFA9) + x * 36947 (subunit NDUFA10) + x * 10130 (subunit NDUFAB1) + x * 6996 (subunit NDUFB1) + x * 8491 (subunit NDUFB2) + x * 11690 (subunit NDUFB3) + x * 15081 (subunit NDUFB4) + x * 16858 (subunit NDUFB5) + x * 15515 (subunit NDUFB6) + x * 16331 (subunit NDUFB7) + x * 18816 (subunit NDUFB8) + x * 21984 (subunit NDUFB9) + x * 21024 (subunit NDUFB10) + x * 5753 (subunit NDUFC1) + x * 14322 (subunit NDUFC2) + x * 77183 (subunit NDUFS1) + x * 49230 (subunit NDUFS2) + x * 26479 (subunit NDUFS3) + x * 15356 (subunit NDUFS4) + x * 12648 (subunit NDUFS5) + x * 10777 (subunit NDUFS6) + x * 20280 (subunit NDUFS7) + x * 20442 (subunit NDUFS8) + x * 48626 (subunit NDUFV1) + x * 23847 (subunit NDUFV2) + x * 8028 (subunit NDUFV3) + x * 35651 (subuni) [Schilling 2005]; 38810 Da (x * 8139 (subunit NDUFA1) + x * 10916 (subunit NDUFA2) + x * 9331 (subunit NDUFA3) + x * 9327 (subunit NDUFA4) + x * 13360 (subunit NDUFA5) + x * 15283 (subunit NDUFA6) + x * 12576 (subunit NDUFA7) + x * 19992 (subunit NDUFA8) + x * 38810 (subunit NDUFA9) + x * 36947 (subunit NDUFA10) + x * 10130 (subunit NDUFAB1) + x * 6996 (subunit NDUFB1) + x * 8491 (subunit NDUFB2) + x * 11690 (subunit NDUFB3) + x * 15081 (subunit NDUFB4) + x * 16858 (subunit NDUFB5) + x * 15515 (subunit NDUFB6) + x * 16331 (subunit NDUFB7) + x * 18816 (subunit NDUFB8) + x * 21984 (subunit NDUFB9) + x * 21024 (subunit NDUFB10) + x * 5753 (subunit NDUFC1) + x * 14322 (subunit NDUFC2) + x * 77183 (subunit NDUFS1) + x * 49230 (subunit NDUFS2) + x * 26479 (subunit NDUFS3) + x * 15356 (subunit NDUFS4) + x * 12648 (subunit NDUFS5) + x * 10777 (subunit NDUFS6) + x * 20280 (subunit NDUFS7) + x * 20442 (subunit NDUFS8) + x * 48626 (subunit NDUFV1) + x * 23847 (subunit NDUFV2) + x * 8028 (subunit NDUFV3) + x * 35651 (subuni) [Schilling 2005]; 48626 Da (x * 8139 (subunit NDUFA1) + x * 10916 (subunit NDUFA2) + x * 9331 (subunit NDUFA3) + x * 9327 (subunit NDUFA4) + x * 13360 (subunit NDUFA5) + x * 15283 (subunit NDUFA6) + x * 12576 (subunit NDUFA7) + x * 19992 (subunit NDUFA8) + x * 38810 (subunit NDUFA9) + x * 36947 (subunit NDUFA10) + x * 10130 (subunit NDUFAB1) + x * 6996 (subunit NDUFB1) + x * 8491 (subunit NDUFB2) + x * 11690 (subunit NDUFB3) + x * 15081 (subunit NDUFB4) + x * 16858 (subunit NDUFB5) + x * 15515 (subunit NDUFB6) + x * 16331 (subunit NDUFB7) + x * 18816 (subunit NDUFB8) + x * 21984 (subunit NDUFB9) + x * 21024 (subunit NDUFB10) + x * 5753 (subunit NDUFC1) + x * 14322 (subunit NDUFC2) + x * 77183 (subunit NDUFS1) + x * 49230 (subunit NDUFS2) + x * 26479 (subunit NDUFS3) + x * 15356 (subunit NDUFS4) + x * 12648 (subunit NDUFS5) + x * 10777 (subunit NDUFS6) + x * 20280 (subunit NDUFS7) + x * 20442 (subunit NDUFS8) + x * 48626 (subunit NDUFV1) + x * 23847 (subunit NDUFV2) + x * 8028 (subunit NDUFV3) + x * 35651 (subuni) [Schilling 2005]
Molecular weight in Mus musculus: 49230 Da (x * 8139 (subunit NDUFA1) + x * 10916 (subunit NDUFA2) + x * 9331 (subunit NDUFA3) + x * 9327 (subunit NDUFA4) + x * 13360 (subunit NDUFA5) + x * 15283 (subunit NDUFA6) + x * 12576 (subunit NDUFA7) + x * 19992 (subunit NDUFA8) + x * 38810 (subunit NDUFA9) + x * 36947 (subunit NDUFA10) + x * 10130 (subunit NDUFAB1) + x * 6996 (subunit NDUFB1) + x * 8491 (subunit NDUFB2) + x * 11690 (subunit NDUFB3) + x * 15081 (subunit NDUFB4) + x * 16858 (subunit NDUFB5) + x * 15515 (subunit NDUFB6) + x * 16331 (subunit NDUFB7) + x * 18816 (subunit NDUFB8) + x * 21984 (subunit NDUFB9) + x * 21024 (subunit NDUFB10) + x * 5753 (subunit NDUFC1) + x * 14322 (subunit NDUFC2) + x * 77183 (subunit NDUFS1) + x * 49230 (subunit NDUFS2) + x * 26479 (subunit NDUFS3) + x * 15356 (subunit NDUFS4) + x * 12648 (subunit NDUFS5) + x * 10777 (subunit NDUFS6) + x * 20280 (subunit NDUFS7) + x * 20442 (subunit NDUFS8) + x * 48626 (subunit NDUFV1) + x * 23847 (subunit NDUFV2) + x * 8028 (subunit NDUFV3) + x * 35651 (subuni) [Schilling 2005]; 77183 Da (x * 8139 (subunit NDUFA1) + x * 10916 (subunit NDUFA2) + x * 9331 (subunit NDUFA3) + x * 9327 (subunit NDUFA4) + x * 13360 (subunit NDUFA5) + x * 15283 (subunit NDUFA6) + x * 12576 (subunit NDUFA7) + x * 19992 (subunit NDUFA8) + x * 38810 (subunit NDUFA9) + x * 36947 (subunit NDUFA10) + x * 10130 (subunit NDUFAB1) + x * 6996 (subunit NDUFB1) + x * 8491 (subunit NDUFB2) + x * 11690 (subunit NDUFB3) + x * 15081 (subunit NDUFB4) + x * 16858 (subunit NDUFB5) + x * 15515 (subunit NDUFB6) + x * 16331 (subunit NDUFB7) + x * 18816 (subunit NDUFB8) + x * 21984 (subunit NDUFB9) + x * 21024 (subunit NDUFB10) + x * 5753 (subunit NDUFC1) + x * 14322 (subunit NDUFC2) + x * 77183 (subunit NDUFS1) + x * 49230 (subunit NDUFS2) + x * 26479 (subunit NDUFS3) + x * 15356 (subunit NDUFS4) + x * 12648 (subunit NDUFS5) + x * 10777 (subunit NDUFS6) + x * 20280 (subunit NDUFS7) + x * 20442 (subunit NDUFS8) + x * 48626 (subunit NDUFV1) + x * 23847 (subunit NDUFV2) + x * 8028 (subunit NDUFV3) + x * 35651 (subuni) [Schilling 2005]; 700000 Da (about, sucrose density gradient centrifugation) [Schilling 2005]
pI in Mus musculus: 3.67 (subunit ND 6, calculation from nucleotide sequence) [Schilling 2005]; 4.17 (subunit NDUFAB1, calculation from nucleotide sequence) [Schilling 2005]; 4.44 (subunit NDUFB2, calculation from nucleotide sequence) [Schilling 2005]; 4.5 (subunit ND 3, calculation from nucleotide sequence) [Schilling 2005]; 4.6 (subunit ESSS, calculation from nucleotide sequence) [Schilling 2005]; 5.1 (subunit NDUFA1, calculation from nucleotide sequence) [Schilling 2005]; 5.13 (subunit NDUFS8, calculation from nucleotide sequence) [Schilling 2005]; 5.24 (subunit NDUFS1, calculation from nucleotide sequence) [Schilling 2005]; 5.26 (subunit NDUFB8, calculation from nucleotide sequence) [Schilling 2005]; 5.31 (subunit NDUFV2, calculation from nucleotide sequence) [Schilling 2005]; 5.43 (subunit ND 4L, calculation from nucleotide sequence) [Schilling 2005]; 5.45 (subunit NDUFS3, calculation from nucleotide sequence) [Schilling 2005]; 5.86 (subunit NDUFS2, calculation from nucleotide sequence) [Schilling 2005]; 5.96 (subunit NDUFA10, calculation from nucleotide sequence) [Schilling 2005]; 6.39 (subunit NDUFV3, calculation from nucleotide sequence) [Schilling 2005]; 6.42 (subunit ND 1, calculation from nucleotide sequence) [Schilling 2005]; 6.42 (subunit NDUFB5, calculation from nucleotide sequence) [Schilling 2005]; 6.64 (subunit NDUFS6, calculation from nucleotide sequence) [Schilling 2005]; 7.68 (subunit NDUFB9, calculation from nucleotide sequence) [Schilling 2005]; 7.82 (subunit NDUFA5, calculation from nucleotide sequence) [Schilling 2005]; 7.92 (subunit NDUFV1, calculation from nucleotide sequence) [Schilling 2005]; 8.03 (subunit NDUFA3, calculation from nucleotide sequence) [Schilling 2005]; 8.19 (subunit NDUFB10, calculation from nucleotide sequence) [Schilling 2005]; 8.29 (subunit B14.7, calculation from nucleotide sequence) [Schilling 2005]; 8.3 (subunit B16.6, calculation from nucleotide sequence) [Schilling 2005]; 8.34 (subunit NDUFC1, calculation from nucleotide sequence) [Schilling 2005]; 8.35 (subunit NDUFB7, calculation from nucleotide sequence) [Schilling 2005]; 8.76 (subunit NDUFA8, calculation from nucleotide sequence) [Schilling 2005]; 9.01 (subunit NDUFB3, calculation from nucleotide sequence) [Schilling 2005]; 9.1 (subunit NDUFS5, calculation from nucleotide sequence) [Schilling 2005]; 9.15 (subunit ND 5, calculation from nucleotide sequence) [Schilling 2005]; 9.38 (subunit NDUFC2, calculation from nucleotide sequence) [Schilling 2005]; 9.42 (subunit ND 4, calculation from nucleotide sequence) [Schilling 2005]
pI in Mus musculus: 9.45 (subunit NDUFB1, calculation from nucleotide sequence) [Schilling 2005]; 9.48 (subunit NDUFA9, calculation from nucleotide sequence) [Schilling 2005]; 9.49 (subunit NDUFS4, calculation from nucleotide sequence) [Schilling 2005]; 9.52 (subunit B17.2, calculation from nucleotide sequence) [Schilling 2005]; 9.52 (subunit NDUFA4, calculation from nucleotide sequence) [Schilling 2005]; 9.71 (subunit NDUFS7, calculation from nucleotide sequence) [Schilling 2005]; 9.79 (subunit NDUFB6, calculation from nucleotide sequence) [Schilling 2005]; 9.89 (subunit NDUFB4, calculation from nucleotide sequence) [Schilling 2005]; 9.93 (subunit ND 2, calculation from nucleotide sequence) [Schilling 2005]; 10.01 (subunit NDUFA2, calculation from nucleotide sequence) [Schilling 2005]; 10.1 (subunit NDUFA6, calculation from nucleotide sequence) [Schilling 2005]; 10.17 (subunit NDUFA7, calculation from nucleotide sequence) [Schilling 2005]
Application in Mus musculus: medicine (mitochondrial complex I plays an important role in modulating Toll-like receptor 4-mediated neutrophil activation. Metformin, as well as other agents that inhibit mitochondrial complex I, may be useful in the prevention or treatment of acute inflammatory processes in which activated neutrophils play a major role, such as acute lung injury) [Zmijewski 2008]; an assembled complex IV helps to maintain complex I in mammalian cells [Li 2007]
Names used in Mus musculus: complex I [Schilling 2005, Gabaldon 2005, Zmijewski 2008, Coe 2007, Li 2007, Behrouz 2007]; NADH dehydrogenase [Schilling 2005]; mitochondrial NADH dehydrogenase [Tarasiuk 2005]; NADH:ubiquinone oxidoreductase [Gabaldon 2005]; NADH-ubiquinone oxidoreductase [Li 2007]

References:
[Schilling 2005] Schilling, B.; Srinivas, B.M.M.; Row, R.H.; Murray, J.; Cusack, M.P.; Capaldi, R.A.; Freed, C.R.; Prasad, K.N.; Andersen, J.K.; Gibson, B.W. Rapid purification and mass spectrometric characterization of mitochondrial NADH dehydrogenase (complex I) from rodent brain and a dopaminergic neuronal cell line (2005), Mol. Cell. Proteomics, 4, 84-96.
[Tarasiuk 2005] Tarasiuk, J.; Mazerski, J.; Tkaczyk-Gobis, K.; Borowski, E. Molecular basis of the low activity of antitumor anthracenediones, mitoxantrone and ametantrone, in oxygen radical generation catalyzed by NADH dehydrogenase. Enzymatic and molecular modelling studies (2005), Eur. J. Med. Chem., 40, 321-328.
[Gabaldon 2005] Gabaldon, T.; Rainey, D.; Huynen, M.A. Tracing the evolution of a large protein complex in the eukaryotes, NADH:ubiquinone oxidoreductase (Complex I) (2005), J. Mol. Biol., 348, 857-870.
[Zmijewski 2008] Zmijewski, J.W.; Lorne, E.; Zhao, X.; Tsuruta, Y.; Sha, Y.; Liu, G.; Siegal, G.P.; Abraham, E. Mitochondrial respiratory complex I regulates neutrophil activation and severity of lung injury (2008), Am. J. Respir. Crit. Care Med., 178, 168-179.
[Coe 2007] Coe, K.J.; Jia, Y.; Ho, H.K.; Rademacher, P.; Bammler, T.K.; Beyer, R.P.; Farin, F.M.; Woodke, L.; Plymate, S.R.; Fausto, N.; Nelson, S.D. Comparison of the cytotoxicity of the nitroaromatic drug flutamide to its cyano analogue in the hepatocyte cell line TAMH: evidence for complex I inhibition and mitochondrial dysfunction using toxicogenomic screening (2007), Chem. Res. Toxicol., 20, 1277-1290.
[Li 2007] Li, Y.; DAurelio, M.; Deng, J.H.; Park, J.S.; Manfredi, G.; Hu, P.; Lu, J.; Bai, Y. An assembled complex IV maintains the stability and activity of complex I in mammalian mitochondria (2007), J. Biol. Chem., 282, 17557-17562.
[Behrouz 2007] Behrouz, B.; Drolet, R.E.; Sayed, Z.A.; Lookingland, K.J.; Goudreau, J.L. Unique responses to mitochondrial complex I inhibition in tuberoinfundibular dopamine neurons may impart resistance to toxic insult (2007), Neuroscience, 147, 592-598.